Organism: Escherichia coli O157:H7

Sub-pathway: CTP from cytidine
Step 1 of 3: Uridine kinase, gene udk (Z3234), UniProt P0A8F6, EC 2.7.1.48
  uridine + ATP = UMP + ADP + H(+) [RHEA:16825]
  cytidine + ATP = CMP + ADP + H(+) [RHEA:24674]
  Location: Cytoplasm
  Evidence for the pathway: by sequence model

Pathway: CTP biosynthesis via salvage pathway (pyrimidine metabolism) in Escherichia coli O157:H7.
